Olfr229 (MGI:MGI:3030063)
GO-CAM causal activity model. Organism: Mus musculus.

Annotated activities:
- Or8g2 acts causally upstream of or within G protein-coupled receptor signaling pathway [PMID 14611657]
- Or8g2 acts causally upstream of or within sensory perception of smell [PMID 14611657]
- Or8g2 has olfactory receptor activity [PMID 14611657]
Other statements:
- Or8g2 (located in membrane) [PMID 14611657]